Reaction: D-glucose 6-phosphate (MNXM1364111) + 2-nitrophenol (MNXM3468) = o-Nitrophenyl beta-D-glucopyranoside 6-phosphate (MNXM168731) + H2O (WATER)
Not balanced or not checked.

The same reaction in each source database:
- SABIO-RK: H2O + o-Nitrophenyl beta-D-glucopyranoside 6-phosphate = D-Glucose 6-phosphate + o-Nitrophenol

Names: 6-phospho-beta-galactosidase; 6-phospho-beta-glucosidase
EC numbers: 3.2.1.85 (6-phospho-beta-galactosidase); 3.2.1.86 (6-phospho-beta-glucosidase)
Source identifiers: SABIO-RK 9773
MetaNetX MNXR133985
